Organism: Geobacter sulfurreducens (strain ATCC 51573 / DSM 12127 / PCA)

Member: Phosphatidylglycerol--prolipoprotein diacylglyceryl transferase, gene lgt (GSU1425), UniProt P60970, EC 2.5.1.145
  L-cysteinyl-[prolipoprotein] + a 1,2-diacyl-sn-glycero-3-phospho-(1'-sn-glycerol) = an S-1,2-diacyl-sn-glyceryl-L-cysteinyl-[prolipoprotein] + sn-glycerol 1-phosphate + H(+) [RHEA:56712]
  Location: Cell inner membrane; Multi-pass membrane protein
  Evidence for the pathway: by sequence model

Pathway: lipoprotein biosynthesis (diacylglyceryl transfer) (protein modification) in Geobacter sulfurreducens (strain ATCC 51573 / DSM 12127 / PCA).
